Spironolactone
Oryctolagus cuniculus, Comparative Toxicogenomics Database, MeSH D013148

Spironolactone results in decreased activity of protein:
- FGF2 (PMID 8921802)
